One subsystem of iJO1366, a genome-scale metabolic model of Escherichia coli str. K-12 substr. MG1655: 71 reactions and 56 genes.

reaction | equation | compartment | EC | gene rule | PMID
Enterobacterial common antigen transferase (flippase, cytoplasm to periplasm) | Undecaprenyl-diphospho N-acetylglucosamine-N-acetylmannosaminuronate-N-acetamido-4,6-dideoxy-D-galactose [cytosol] → Undecaprenyl-diphospho N-acetylglucosamine-N-acetylmannosaminuronate-N-acetamido-4,6-dideoxy-D-galactose [periplasm] | several | - | wzxE [b3792] | -
Enterobacterial common antigen polymerase (periplasm) | 2 Undecaprenyl-diphospho N-acetylglucosamine-N-acetylmannosaminuronate-N-acetamido-4,6-dideoxy-D-galactose → (enterobacterial common antigen)x2 undecaprenyl-diphosphate + H+ + Undecaprenyl diphosphate | periplasm | - | wzyE [b3793] and wzzE [b3785] | -
Enterobacterial common antigen polymerase (periplasm) | (enterobacterial common antigen)x2 undecaprenyl-diphosphate + Undecaprenyl-diphospho N-acetylglucosamine-N-acetylmannosaminuronate-N-acetamido-4,6-dideoxy-D-galactose → (enterobacterial common antigen)x3 undecaprenyl-diphosphate + H+ + Undecaprenyl diphosphate | periplasm | - | wzyE [b3793] and wzzE [b3785] | -
Enterobacterial common antigen polymerase (periplasm) | (enterobacterial common antigen)x3 undecaprenyl-diphosphate + Undecaprenyl-diphospho N-acetylglucosamine-N-acetylmannosaminuronate-N-acetamido-4,6-dideoxy-D-galactose → (enterobacterial common antigen)x4 undecaprenyl-diphosphate + H+ + Undecaprenyl diphosphate | periplasm | - | wzyE [b3793] and wzzE [b3785] | -
Enterobacterial common antigen (x4) O-antigen ligase (periplasm) | Core oligosaccharide lipid A + (enterobacterial common antigen)x4 undecaprenyl-diphosphate → (enterobacterial common antigen)x4 core oligosaccharide lipid A + H+ + Undecaprenyl diphosphate | periplasm | - | waaL [b3622] | -
Enterobacterial common antigen (x4) core oligosaccharide lipid A transport via ABC system (periplasm to extracellular) | ATP [cytosol] + (enterobacterial common antigen)x4 core oligosaccharide lipid A [periplasm] + H2O [cytosol] → ADP [cytosol] + (enterobacterial common antigen)x4 core oligosaccharide lipid A [extracellular space] + H+ [cytosol] + Phosphate [cytosol] | several | - | lptA [b3200] and lptB [b3201] and lptC [b3199] and lptF [b4261] and lptG [b4262] | -
Lipid A core kinase (periplasm) | Core oligosaccharide lipid A + Undecaprenyl diphosphate → Core oligosaccharide lipid A diphosphate + Undecaprenyl phosphate | periplasm | - | lpxT [b2174] | -
Core oligosaccharide lipid A diphosphate transport via ABC system (periplasm to extracellular) | ATP [cytosol] + Core oligosaccharide lipid A diphosphate [periplasm] + H2O [cytosol] → ADP [cytosol] + Core oligosaccharide lipid A diphosphate [extracellular space] + H+ [cytosol] + Phosphate [cytosol] | several | - | lptA [b3200] and lptB [b3201] and lptC [b3199] and lptF [b4261] and lptG [b4262] | -
Undecaprenyl phosphate transport (cytoplasm to periplasm) | Undecaprenyl phosphate [periplasm] → Undecaprenyl phosphate [cytosol] | several | - | - | -
Undecaprenyl phosphate-L-Ara4FN transferase | Undecaprenyl phosphate + Uridine 5''-diphospho-{beta}-4-deoxy-4-formamido-L-arabinose → Undecaprenyl phosphate-4-amino-4-formyl-L-arabinose + UDP | cytosol | - | arnC [b2254] | -
Undecaprenyl phosphate-L-Ara4FN formylase | H2O + Undecaprenyl phosphate-4-amino-4-formyl-L-arabinose → Formate + Undecaprenyl phosphate-4-amino-4-deoxy-L-arabinose | cytosol | - | arnD [b2256] | -
Transport (cytoplasm to periplasm) | Undecaprenyl phosphate-4-amino-4-deoxy-L-arabinose [cytosol] → Undecaprenyl phosphate-4-amino-4-deoxy-L-arabinose [periplasm] | several | - | arnE [b4544] and arnF [b2258] | -
4-amino-4-deoxy-L-arabinotransferase (LPS lipid A modification, periplasmic face of membrane)) | Core oligosaccharide lipid A + Undecaprenyl phosphate-4-amino-4-deoxy-L-arabinose → 4-Amino-4-deoxy-L-arabinose modified core oligosaccharide lipid A + Undecaprenyl phosphate | periplasm | - | arnT [b2257] | -
Arabinose modified core oligosaccharide lipid A transport via ABC system (periplasm to extracellular) | 4-Amino-4-deoxy-L-arabinose modified core oligosaccharide lipid A [periplasm] + ATP [cytosol] + H2O [cytosol] → 4-Amino-4-deoxy-L-arabinose modified core oligosaccharide lipid A [extracellular space] + ADP [cytosol] + H+ [cytosol] + Phosphate [cytosol] | several | - | lptA [b3200] and lptB [b3201] and lptC [b3199] and lptF [b4261] and lptG [b4262] | -
KDO(2)-lipid IV A transport via ABC system (periplasm to extracellular) | ATP [cytosol] + H2O [cytosol] + KDO(2)-lipid IV(A) [periplasm] → ADP [cytosol] + H+ [cytosol] + KDO(2)-lipid IV(A) [extracellular space] + Phosphate [cytosol] | several | - | lptA [b3200] and lptB [b3201] and lptC [b3199] and lptF [b4261] and lptG [b4262] | -
3-deoxy -D-manno-octulosonic -acid 8-phosphate synthase | D-Arabinose 5-phosphate + H2O + Phosphoenolpyruvate → 3-Deoxy-D-manno-octulosonate 8-phosphate + Phosphate | cytosol | 2.5.1.55 | kdsA [b1215] | -
3-deoxy-manno-octulosonate-8-phosphatase | H2O + 3-Deoxy-D-manno-octulosonate 8-phosphate → 3-Deoxy-D-manno-2-octulosonate + Phosphate | cytosol | 3.1.3.45 | kdsC [b3198] | -
3-deoxy-manno-octulosonate cytidylyltransferase | CTP + 3-Deoxy-D-manno-2-octulosonate → CMP-3-deoxy-D-manno-octulosonate + Diphosphate | cytosol | 2.7.7.38 | kdsB [b0918] | -
3-deoxy-D-manno-octulosonic acid transferase | CMP-3-deoxy-D-manno-octulosonate + 2,3,2'3'-Tetrakis(beta-hydroxymyristoyl)-D-glucosaminyl-1,6-beta-D-glucosamine 1,4'-bisphosphate → CMP + H+ + KDO-lipid IV(A) | cytosol | 2.4.99.12 | waaA [b3633] | -
3-deoxy-D-manno-octulosonic acid transferase | CMP-3-deoxy-D-manno-octulosonate + KDO-lipid IV(A) → CMP + H+ + KDO(2)-lipid IV(A) | cytosol | 2.4.99.13 | waaA [b3633] | -
Endotoxin Synthesis (lauroyl transferase) | Dodecanoyl-ACP (n-C12:0ACP) + KDO(2)-lipid IV(A) → Acyl carrier protein + KDO(2)-lipid IV(A) with laurate | cytosol | 2.3.1.241 | lpxL [b1054] | -
UDP-N-acetylglucosamine acyltransferase | (R)-3-Hydroxytetradecanoyl-[acyl-carrier protein] + UDP-N-acetyl-D-glucosamine ⇌ Acyl carrier protein + UDP-3-O-(3-hydroxytetradecanoyl)-N-acetylglucosamine | cytosol | 2.3.1.129 | acpP [b1094] and lpxA [b0181] | -
UDP-3-O-acetylglucosamine deacetylase | H2O + UDP-3-O-(3-hydroxytetradecanoyl)-N-acetylglucosamine → Acetate + UDP-3-O-(3-hydroxytetradecanoyl)-D-glucosamine | cytosol | 3.5.1.108 | lpxC [b0096] | -
UDP-3-O-(3-hydroxymyristoyl)glucosamine acyltransferase | (R)-3-Hydroxytetradecanoyl-[acyl-carrier protein] + UDP-3-O-(3-hydroxytetradecanoyl)-D-glucosamine → Acyl carrier protein + H+ + UDP-2,3-bis(3-hydroxytetradecanoyl)glucosamine | cytosol | 2.3.1.191 | lpxD [b0179] | -
Lipid A disaccaride synthase | 2,3-Bis(3-hydroxytetradecanoyl)-beta-D-glucosaminyl 1-phosphate + UDP-2,3-bis(3-hydroxytetradecanoyl)glucosamine → H+ + Lipid A Disaccharide + UDP | cytosol | 2.4.1.182 | lpxB [b0182] | -
Tetraacyldisaccharide 4'kinase | ATP + Lipid A Disaccharide → ADP + H+ + 2,3,2'3'-Tetrakis(beta-hydroxymyristoyl)-D-glucosaminyl-1,6-beta-D-glucosamine 1,4'-bisphosphate | cytosol | 2.7.1.130 | lpxK [b0915] | -
UDP-sugar hydrolase | H2O + UDP-2,3-bis(3-hydroxytetradecanoyl)glucosamine → 2 H+ + 2,3-Bis(3-hydroxytetradecanoyl)-beta-D-glucosaminyl 1-phosphate + UMP | cytosol | 3.6.1.54 | lpxH [b0524] | -
Endotoxin Synthesis (myristoyl transferase) | KDO(2)-lipid IV(A) with laurate + Myristoyl-ACP (n-C14:0ACP) → Acyl carrier protein + KDO(2)-lipid (A) | cytosol | 2.3.1.243 | lpxM [b1855] | -
Heptosyltransferase I (LPS core synthesis) | ADP-L-glycero-D-manno-heptose + KDO(2)-lipid (A) → ADP + H+ + Heptosyl-kdo2-lipidA | cytosol | 2.4 | waaC [b3621] | -
Heptosyltransferase II (LPS core synthesis) | ADP-L-glycero-D-manno-heptose + Heptosyl-kdo2-lipidA → ADP + H+ + Heptosyl-heptosyl-kdo2-lipidA | cytosol | 2 | waaF [b3620] | -
LPS heptose kinase I (LPS core synthesis) | ATP + Heptosyl-heptosyl-kdo2-lipidA → ADP + H+ + Phospho-heptosyl-heptosyl-kdo2-lipidA | cytosol | - | waaP [b3630] | -
Heptosyltransferase III (LPS core synthesis) | ADP-L-glycero-D-manno-heptose + Phospho-heptosyl-heptosyl-kdo2-lipidA → ADP + H+ + Heptosyl-phospho-heptosyl-heptosyl-kdo2-lipidA | cytosol | - | waaQ [b3632] | -
LPS heptose kinase II (LPS core synthesis) | ATP + Heptosyl-phospho-heptosyl-heptosyl-kdo2-lipidA → ADP + H+ + Phospho-heptosyl-phospho-heptosyl-heptosyl-kdo2-lipidA | cytosol | - | waaY [b3625] | -
3-deoxy-D-manno-octulosonic acid transferase III (LPS core biosynthesis) | CMP-3-deoxy-D-manno-octulosonate + Phospho-heptosyl-phospho-heptosyl-heptosyl-kdo2-lipidA → CMP + H+ + Kdo-phospho-heptosyl-phospho-heptosyl-heptosyl-kdo2-lipidA | cytosol | - | waaZ [b3624] | -
Rhamnosyltransferase I (LPS core biosynthesis) | DTDP-L-rhamnose + Kdo-phospho-heptosyl-phospho-heptosyl-heptosyl-kdo2-lipidA → DTDP + H+ + Inner core oligosaccharide lipid A (E coli) | cytosol | - | waaS [b3629] | -
Glucosyltransferase I (LPS core synthesis) | Inner core oligosaccharide lipid A (E coli) + UDPglucose → Glucosyl-inner core oligosaccharide lipid A + H+ + UDP | cytosol | - | waaG [b3631] | -
Galactosyltransferase I (LPS core synthesis) | Glucosyl-inner core oligosaccharide lipid A + UDPglucose → Galactosyl-glucosyl-inner core oligosaccharide lipid A + H+ + UDP | cytosol | - | waaB [b3628] | -
Glucosyltransferase II (LPS core synthesis) | Galactosyl-glucosyl-inner core oligosaccharide lipid A + UDPglucose → Glucosyl-galactosyl-glucosyl-inner core oligosaccharide lipid A + H+ + UDP | cytosol | - | waaO [b3627] | -
Glucosyltransferase III (LPS core synthesis) | Glucosyl-galactosyl-glucosyl-inner core oligosaccharide lipid A + UDPglucose → Glucosyl-glucosyl-galactosyl-glucosyl-inner core oligosaccharide lipid A + H+ + UDP | cytosol | - | waaJ [b3626] | -
Heptosyltransferase IV (LPS core synthesis) | ADP-L-glycero-D-manno-heptose + Glucosyl-glucosyl-galactosyl-glucosyl-inner core oligosaccharide lipid A → ADP + Core oligosaccharide lipid A + H+ | cytosol | 2.4.1.56 | waaU [b3623] | -
Core oligosaccharide lipid A transport via ABC system (periplasm) | ATP [cytosol] + Core oligosaccharide lipid A [cytosol] + H2O [cytosol] → ADP [cytosol] + Core oligosaccharide lipid A [periplasm] + H+ [cytosol] + Phosphate [cytosol] | several | - | msbA [b0914] | -
Core oligosaccharide lipid A transport via ABC system (periplasm to extracellular) | ATP [cytosol] + Core oligosaccharide lipid A [periplasm] + H2O [cytosol] → ADP [cytosol] + Core oligosaccharide lipid A [extracellular space] + H+ [cytosol] + Phosphate [cytosol] | several | - | lptA [b3200] and lptB [b3201] and lptC [b3199] and lptF [b4261] and lptG [b4262] | -
Core oligosaccharide lipid A:hexadecanoate transferase (n-C16:0) (extracellular membrane) | Core oligosaccharide lipid A + H+ + Hexadecanoate (n-C16:0) → H2O + Hepta-acylated core oligosaccharide lipid A (E. coli) | extracellular space | - | pagP [b0622] | -
O16 anitgen (x4) ligase (periplasm) | Core oligosaccharide lipid A + (O16 antigen)x4 undecaprenyl diphosphate → H+ + (O16 antigen)x4 core oligosaccharide lipid A + Undecaprenyl diphosphate | periplasm | - | waaL [b3622] | -
O16 antigen (x4) core oligosaccharide lipid A transport via ABC system (periplasm to extracellular) | ATP [cytosol] + H2O [cytosol] + (O16 antigen)x4 core oligosaccharide lipid A [periplasm] → ADP [cytosol] + H+ [cytosol] + (O16 antigen)x4 core oligosaccharide lipid A [extracellular space] + Phosphate [cytosol] | several | - | lptA [b3200] and lptB [b3201] and lptC [b3199] and lptF [b4261] and lptG [b4262] | -
Lipid A transport via ABC system (periplasm) | ATP [cytosol] + H2O [cytosol] + KDO(2)-lipid (A) [cytosol] → ADP [cytosol] + H+ [cytosol] + KDO(2)-lipid (A) [periplasm] + Phosphate [cytosol] | several | - | msbA [b0914] | -
Lipid A transport via ABC system (periplasm to extracellular) | ATP [cytosol] + H2O [cytosol] + KDO(2)-lipid (A) [periplasm] → ADP [cytosol] + H+ [cytosol] + KDO(2)-lipid (A) [extracellular space] + Phosphate [cytosol] | several | - | lptA [b3200] and lptB [b3201] and lptC [b3199] and lptF [b4261] and lptG [b4262] | -
Lipid A:hexadecanoate transferase (n-C16:0) (extracellular membrane) | H+ + Hexadecanoate (n-C16:0) + KDO(2)-lipid (A) → H2O + Hepta-acylated KDO(2)-lipid (A) | extracellular space | - | pagP [b0622] | -
Phosphoethanolamine transferase (c-C16:1) | KDO(2)-lipid (A) + Phosphatidylethanolamine (dihexadec-9enoyl, n-C16:1) → 1,2-Diacyl-sn-glycerol (dihexadec-9-enoyl, n-C16:1) + Phosphoethanolamine KDO(2)-lipid (A) | periplasm | - | eptB [b3546] | -
Phosphoethanolamine lipid A transport via ABC system (periplasm to extracellular) | ATP [cytosol] + Phosphoethanolamine KDO(2)-lipid (A) [periplasm] + H2O [cytosol] → ADP [cytosol] + Phosphoethanolamine KDO(2)-lipid (A) [extracellular space] + H+ [cytosol] + Phosphate [cytosol] | several | - | lptA [b3200] and lptB [b3201] and lptC [b3199] and lptF [b4261] and lptG [b4262] | -
Phosphoethanolamine transferase (c-C16:1) | KDO(2)-lipid (A) + Phosphatidylethanolamine (dioctadec-11-enoyl, n-C18:1) → 1,2-Diacyl-sn-glycerol (dioctadec-11-enoyl, n-C18:1) + Phosphoethanolamine KDO(2)-lipid (A) | periplasm | - | eptB [b3546] | -
Endotoxin Synthesis (palmitoleoyl ACP) | Cis-hexadec-9-enoyl-[acyl-carrier protein] (n-C16:1) + KDO(2)-lipid IV(A) → Acyl carrier protein + KDO(2)-lipid IV(A) with palmitoleoyl | cytosol | - | lpxP [b2378] | -
Endotoxin Synthesis (myristoyl transferase) | KDO(2)-lipid IV(A) with palmitoleoyl + Myristoyl-ACP (n-C14:0ACP) → Acyl carrier protein + Cold adapted KDO(2)-lipid (A) | cytosol | - | lpxM [b1855] | -
Lipid (cold) A transport via ABC system (periplasm) | ATP [cytosol] + H2O [cytosol] + Cold adapted KDO(2)-lipid (A) [cytosol] → ADP [cytosol] + H+ [cytosol] + Cold adapted KDO(2)-lipid (A) [periplasm] + Phosphate [cytosol] | several | - | msbA [b0914] | -
Cold lipid A transport via ABC system (periplasm to extracellular) | ATP [cytosol] + H2O [cytosol] + Cold adapted KDO(2)-lipid (A) [periplasm] → ADP [cytosol] + H+ [cytosol] + Cold adapted KDO(2)-lipid (A) [extracellular space] + Phosphate [cytosol] | several | - | lptA [b3200] and lptB [b3201] and lptC [b3199] and lptF [b4261] and lptG [b4262] | -
Rhamanosyl-N-acetylglucosamyl-undecaprenyl diphosphate O-acetyltransferase (LPS O16 antigen biosynthesis) | Acetyl-CoA + Rhamanosyl-N-acetylglucosamyl-undecaprenyl diphosphate → O-acetyl-rhamanosyl-N-acetylglucosamyl-undecaprenyl diphosphate + Coenzyme A | cytosol | - | wbbJ [b2033] | -
Glucosyltransferase I (LPS O16 antigen biosynthesis) | O-acetyl-rhamanosyl-N-acetylglucosamyl-undecaprenyl diphosphate + UDPglucose → Glucosyl-O-acetyl-rhamanosyl-N-acetylglucosamyl-undecaprenyl diphosphate + H+ + UDP | cytosol | - | wbbK [b2032] | -
Galactofuranosyltransferase (LPS O16 antigen biosynthesis) | Glucosyl-O-acetyl-rhamanosyl-N-acetylglucosamyl-undecaprenyl diphosphate + UDP-D-galacto-1,4-furanose → Galactofuranosyl-glucosyl-O-acetyl-rhamanosyl-N-acetylglucosamyl-undecaprenyl diphosphate + H+ + UDP | cytosol | - | wbbI [b2034] | -
Glucosyltransferase II (LPS O16 antigen biosynthesis) | Galactofuranosyl-glucosyl-O-acetyl-rhamanosyl-N-acetylglucosamyl-undecaprenyl diphosphate + UDPglucose → H+ + O16 antigen undecaprenyl diphosphate + UDP | cytosol | - | - | -
O16 antigen (flippase, cytoplasm to periplasm) | O16 antigen undecaprenyl diphosphate [cytosol] → O16 antigen undecaprenyl diphosphate [periplasm] | several | - | rfbX [b2037] | -
O16 antigen polymerase (periplasm) | 2 O16 antigen undecaprenyl diphosphate → H+ + (O16 antigen)x2 undecaprenyl diphosphate + Undecaprenyl diphosphate | periplasm | - | wbbH [b2035] and wzzB [b2027] | -
O16 antigen polymerase (periplasm) | (O16 antigen)x2 undecaprenyl diphosphate + O16 antigen undecaprenyl diphosphate → H+ + (O16 antigen)x3 undecaprenyl diphosphate + Undecaprenyl diphosphate | periplasm | - | wbbH [b2035] and wzzB [b2027] | -
O16 antigen polymerase (periplasm) | (O16 antigen)x3 undecaprenyl diphosphate + O16 antigen undecaprenyl diphosphate → H+ + (O16 antigen)x4 undecaprenyl diphosphate + Undecaprenyl diphosphate | periplasm | - | wbbH [b2035] and wzzB [b2027] | -
Sedoheptulose 7-phosphate isomerase | Sedoheptulose 7-phosphate → D-Glycero-D-manno-heptose 7-phosphate | cytosol | 5.3.1.28 | gmhA [b0222] | -
D-glycero-D-manno-heptose 7-phosphate kinase | ATP + D-Glycero-D-manno-heptose 7-phosphate → ADP + D-Glycero-D-manno-heptose 1,7-bisphosphate + H+ | cytosol | - | hldE [b3052] | -
D-glycero-D-manno-heptose 1,7-bisphosphate phosphatase | D-Glycero-D-manno-heptose 1,7-bisphosphate + H2O → D-Glycero-D-manno-heptose 1-phosphate + Phosphate | cytosol | - | gmhB [b0200] | -
D-glycero-D-manno-hepose 1-phosphate adenyltransferase | ATP + D-Glycero-D-manno-heptose 1-phosphate + H+ → ADP-D-glycero-D-manno-heptose + Diphosphate | cytosol | 2.7.7.70 | hldE [b3052] | -
ADP-D-glycero-D-manno-heptose epimerase | ADP-D-glycero-D-manno-heptose → ADP-L-glycero-D-manno-heptose | cytosol | 5.1.3.20 | rfaD [b3619] | -
UDP-glucuronate C-4'' decarboxylase | Nicotinamide adenine dinucleotide + UDP-D-glucuronate → CO2 + Nicotinamide adenine dinucleotide - reduced + UDP-4-keto-pyranose | cytosol | 1.1.1.305 | arnA [b2255] | -
UDP-4''-ketopentose:UDP-4-amino-4-deoxy-L-arabinose aminotransferase | L-Glutamate + UDP-4-keto-pyranose ⇌ 2-Oxoglutarate + Uridine 5''-diphospho-{beta}-4-deoxy-4-amino-L-arabinose | cytosol | 2.6.1.87 | arnB [b2253] | -
UDP-L-Ara4N formyltransferase | 10-Formyltetrahydrofolate + Uridine 5''-diphospho-{beta}-4-deoxy-4-amino-L-arabinose → H+ + 5,6,7,8-Tetrahydrofolate + Uridine 5''-diphospho-{beta}-4-deoxy-4-formamido-L-arabinose | cytosol | 2.1.2.13 | arnA [b2255] | -

Subsystem: Lipopolysaccharide Biosynthesis / Recycling